IFNB1: innate immunity interactions
Curated in InnateDB. Organism: Homo sapiens.

BRCA1 interacts with IFNB1 (physical association; IFNB1 dna). chromatin immunoprecipitation assays, epithelial cell, breast carcinoma cell, PMID 17374731
CREBBP interacts with IFNB1 (physical association; IFNB1 dna). chromatin immunoprecipitation assays, epithelial cell, cervical cancer cell line, PMID 11090630; affinity chromatography technology, epithelial cell, cervical cancer cell line, PMID 11090630; chromatin immunoprecipitation assays, embryonic kidney cell line, PMID 19218087; chromatin immunoprecipitation assays, fibrosarcoma cell line, PMID 19349300
Complex of 3 interactors (physical association; IFNB1 dna). chromatin immunoprecipitation assays, epithelial cell, cervical cancer cell line, PMID 11090630
Complex of 3 interactors (physical association; IFNB1 dna). electrophoretic mobility supershift assay, PMID 9405619
Complex of 3 interactors (physical association; IRF2 dna, IFNB1 dna). chromatin immunoprecipitation assays, epithelial cell, cervical cancer cell line, PMID 11090630
Complex of 3 interactors (physical interaction; IFNB1 dna). electrophoretic mobility supershift assay, PMID 9092512
Complex of 3 interactors (transcriptional regulation; IRF7 dna, IFNB1 dna). affinity chromatography technology, kidney cell line, PMID 14729983
Complex of 5 interactors (physical association; IFNB1 dna). electrophoretic mobility supershift assay, kidney cell line, PMID 15664995
ELF4 interacts with IFNB1 (physical association; IFNB1 dna). chromatin immunoprecipitation assay, macrophage, macrophage, PMID 24185615; electrophoretic mobility shift assay, epithelial cell, embryonic kidney cell line, PMID 24185615
EP300 interacts with IFNB1 (physical association; IFNB1 dna). chromatin immunoprecipitation assays, fibrosarcoma cell line, PMID 19349300
IFNB1 interacts with ATF2 (physical association; IFNB1 dna). unspecified method, PMID 9660935; affinity chromatography technology, kidney cell line, PMID 17652396; chromatin immunoprecipitation assays, epithelial cell, cervical cancer cell line, PMID 10848607; chromatin immunoprecipitation assays, epithelial cell, cervical cancer cell line, PMID 11090630
IFNB1 interacts with Ddx3x (physical association; IFNB1 dna). pull down, macrophage, ascites, PMID 18583960
IFNB1 interacts with GTF2B (physical association; IFNB1 dna). affinity chromatography technology, epithelial cell, cervical cancer cell line, PMID 11090630
IFNB1 interacts with IRF3 (physical association; IFNB1 dna). affinity chromatography technology, macrophage, peripheral blood mononuclear cell, PMID 15699120; unspecified method, PMID 9446577; unspecified method, PMID 9660935; chromatin immunoprecipitation assays, epithelial cell, connective tissue, PMID 19152337; affinity chromatography technology, kidney cell line, PMID 17652396; chromatin immunoprecipitation assays, epithelial cell, hepatoma cell line, PMID 17035306; affinity chromatography technology, dendritic cell, monocyte-derived dendritic cell, PMID 16014923; affinity chromatography technology, epithelial cell of lung, lung adenocarcinoma cell line, PMID 16537619; chromatin immunoprecipitation assays, fibrosarcoma cell line, PMID 19349300; chromatin immunoprecipitation assay, epithelial cell, cervical cancer cell line, PMID 20581830
IFNB1 interacts with IRF3 (transcriptional regulation; IFNB1 dna). chromatin immunoprecipitation assays, epithelial cell, hepatoma cell line, PMID 18781139; x-ray crystallography, PMID 17560375; chromatin immunoprecipitation assays, epithelial cell of lung, lung adenocarcinoma cell line, PMID 16984921
IFNB1 interacts with Ifnar1 (physical association; IFNB1 dna). blue native page, PMID 23872679; surface plasmon resonance array, PMID 23872679; x-ray crystallography, PMID 23872679
IFNB1 interacts with Ifnar2 (physical association; IFNB1 dna). blue native page, PMID 23872679
IFNB1 interacts with Irf3 (physical association; IFNB1 dna). pull down, macrophage, ascites, PMID 18583960
IFNB1 interacts with Irf5 (physical association; IFNB1 dna). chromatin immunoprecipitation assays, kidney cell line, PMID 18824541
IFNB1 interacts with JUN (physical association; IFNB1 dna). affinity chromatography technology, kidney cell line, PMID 17652396; chromatin immunoprecipitation assays, epithelial cell, cervical cancer cell line, PMID 10848607
IFNB1 interacts with MAFB (transcriptional regulation; IFNB1 dna). chromatin immunoprecipitation assay, epithelial cell, cervical cancer cell line, PMID 20581830
IFNB1 interacts with POLR2F (transcriptional regulation; IFNB1 dna). chromatin immunoprecipitation assay, lymphocyte, Burkitt lymphoma cell line, PMID 23994473
IFNB1 interacts with RELA (physical association; IFNB1 dna). affinity chromatography technology, macrophage, peripheral blood mononuclear cell, PMID 15699120; unspecified method, PMID 8035474; chromatin immunoprecipitation assays, epithelial cell of lung, lung adenocarcinoma cell line, PMID 16984921; chromatin immunoprecipitation assays, epithelial cell, cervical cancer cell line, PMID 10848607; affinity chromatography technology, dendritic cell, monocyte-derived dendritic cell, PMID 16014923; chromatin immunoprecipitation assays, epithelial cell, cervical cancer cell line, PMID 11090630; chromatin immunoprecipitation assay, epithelial cell, embryonic kidney cell line, PMID 22531926
IFNB1 interacts with RELB (physical association; IFNB1 dna). affinity chromatography technology, macrophage, peripheral blood mononuclear cell, PMID 15699120
IFNB1 interacts with STAT1 (physical association; IFNB1 dna). chromatin immunoprecipitation assays, epithelial cell, breast carcinoma cell, PMID 17374731
IFNB1 interacts with TBP (physical association; IFNB1 dna). affinity chromatography technology, epithelial cell, cervical cancer cell line, PMID 11090630
IFNB1 physically interacts with HMGA1 (physical interaction; IFNB1 dna). electrophoretic mobility supershift assay, PMID 8934574
IFNB1 physically interacts with IRF3 (physical interaction; IFNB1 dna). chromatin immunoprecipitation assays, epithelial cell, cervical cancer cell line, PMID 10848607; chromatin immunoprecipitation assays, epithelial cell, cervical cancer cell line, PMID 15664995; electrophoretic mobility supershift assay, PMID 20581830
IFNB1 physically interacts with PRDM1 (physical interaction; IFNB1 as promoter; IFNB1 dna). chromatin immunoprecipitation assays, epithelial cell, cervical cancer cell line, PMID 15494505
IRF1 interacts with IFNB1 (physical association; IFNB1 dna). unspecified method, PMID 2501084; unspecified method, PMID 9660935; unspecified method, PMID 9446577; electrophoretic mobility supershift assay, dendritic cell, monocyte-derived dendritic cell, PMID 12077266; chromatin immunoprecipitation assays, epithelial cell, cervical cancer cell line, PMID 11090630
IRF1 interacts with IFNB1 (physical association; IRF1 dna, IFNB1 dna). unspecified method, PMID 2501084; unspecified method, PMID 9660935; unspecified method, PMID 9446577; electrophoretic mobility supershift assay, dendritic cell, monocyte-derived dendritic cell, PMID 12077266; chromatin immunoprecipitation assays, epithelial cell, cervical cancer cell line, PMID 11090630
IRF1 physically interacts with IFNB1 (physical interaction; IFNB1 as promoter; IFNB1 dna). chromatin immunoprecipitation assays, epithelial cell, cervical cancer cell line, PMID 15494505; electrophoretic mobility supershift assay, epithelial cell, cervical cancer cell line, PMID 1579446
IRF1 physically interacts with IFNB1 (physical interaction; IFNB1 dna). chromatin immunoprecipitation assays, epithelial cell, cervical cancer cell line, PMID 15494505; electrophoretic mobility supershift assay, epithelial cell, cervical cancer cell line, PMID 1579446
IRF2 interacts with IFNB1 (physical association; IRF2 dna, IFNB1 dna). unspecified method, PMID 2501084; chromatin immunoprecipitation assays, epithelial cell, cervical cancer cell line, PMID 11090630
IRF2 physically interacts with IFNB1 (physical interaction; IFNB1 as promoter; IFNB1 dna). chromatin immunoprecipitation assays, epithelial cell, cervical cancer cell line, PMID 15494505; electrophoretic mobility supershift assay, epithelial cell, cervical cancer cell line, PMID 1579446; electrophoretic mobility supershift assay, PMID 9092512
IRF2 physically interacts with IFNB1 (physical interaction; IFNB1 dna). chromatin immunoprecipitation assays, epithelial cell, cervical cancer cell line, PMID 15494505; electrophoretic mobility supershift assay, epithelial cell, cervical cancer cell line, PMID 1579446; electrophoretic mobility supershift assay, PMID 9092512
IRF5 interacts with IFNB1 (transcriptional regulation; IFNB1 dna). affinity chromatography technology, kidney cell line, PMID 19129183
IRF7 interacts with IFNB1 (physical association; IFNB1 dna). electrophoretic mobility shift assay, kidney cell line, PMID 10938111; affinity chromatography technology, dendritic cell, monocyte-derived dendritic cell, PMID 16014923; chromatin immunoprecipitation assays, fibrosarcoma cell line, PMID 19349300
IRF7 interacts with IFNB1 (physical association; IRF7 dna, IFNB1 dna). electrophoretic mobility shift assay, kidney cell line, PMID 10938111; affinity chromatography technology, dendritic cell, monocyte-derived dendritic cell, PMID 16014923; chromatin immunoprecipitation assays, fibrosarcoma cell line, PMID 19349300
IRF7 physically interacts with IFNB1 (physical interaction; IFNB1 dna). chromatin immunoprecipitation assays, epithelial cell, cervical cancer cell line, PMID 15664995
NFKB1 interacts with IFNB1 (physical association; IFNB1 dna). affinity chromatography technology, macrophage, peripheral blood mononuclear cell, PMID 15699120; affinity chromatography technology, kidney cell line, PMID 17652396; electrophoretic mobility supershift assay, dendritic cell, monocyte-derived dendritic cell, PMID 12077266; chromatin immunoprecipitation assays, epithelial cell, cervical cancer cell line, PMID 10848607; affinity chromatography technology, dendritic cell, monocyte-derived dendritic cell, PMID 16014923; chromatin immunoprecipitation assays, epithelial cell, cervical cancer cell line, PMID 11090630
REL interacts with IFNB1 (physical association; IFNB1 dna). affinity chromatography technology, macrophage, peripheral blood mononuclear cell, PMID 15699120; unspecified method, PMID 8035474